Understanding the Intricate Web of Phytohormone Signalling in Modulating Root System Architecture
Understanding the Intricate Web of Phytohormone Signalling in Modulating Root System Architecture. Manvi Sharma, et al. Int J Mol Sci. 2021 Jun;22(11):5508. PMC8197090, F2

Regulation of primary root (PR) growth by various hormones and their crosstalk. (A) Auxin effects root growth in a concentration-dependent manner and interacts with ET signalling pathway to control PR elongation. Low concentration of auxin promotes PR growth probably via free AUX/IAAs, while high concentration inhibited PR growth through TIR1-mediated signalling via an unknown non-transcriptional mechanism (B) CK signalling modulates PR growth via AUX-1 mediated auxin translocation. (C) BR induces ET production via stabilizing ACS5, and ACS9 represses ET synthesis through BES1 and BZR1-mediated repression of ACS7, ACS9, and ACS11 to control PR growth. (D) MYC2, a DNA binding bHLH transcription factor in JA signalling, represses the transcriptional expression of PLT1 and PLT2. JA regulates expression of ASA1 and modulates auxin levels to cause root growth inhibition. JA and auxinsignalling occurs via AXR1 to control PR growth. (E) SA via NPR1-mediated signalling establishes an auto regulatory feedback regulation between CK2 and SA to link between SA signalling and auxin transport. SA also led to inhibition of PR elongation in NPR1-independent manner via affecting PP2A, leading to changes in PIN activity and auxin export, resulting in attenuation of root growth. Solid black arrow indicates confirmed pathway. Blue arrow indicates low levels of auxin, green arrow indicates high levels of auxin. Red circle indicates phosphorylation.

Possible Homo sapiens genes, matched automatically to the figure's text: NPR1, PIN4
